glycine linoleamide
organism not stated, Comparative Toxicogenomics Database, MeSH C050349

Glycine linoleamide results in increased activity of protein:
- SIRT6 (PMID 31822559)
